# iron hydrogenase HydA2
KEGG ortholog K25123
Symbol: hydA2
EC: 1.12.7.-

## Reactions catalysed
* CO2 + Hydrogen <=> Formate (R12754)

## Pathways
* Methane metabolism (map00680)
* Carbon fixation pathways in prokaryotes (map00720)
* Metabolic pathways (map01100)
* Microbial metabolism in diverse environments (map01120)
* Carbon metabolism (map01200)

## Modules
* Reductive acetyl-CoA pathway (Wood-Ljungdahl pathway) (M00377)

## Cross-references
* COG: COG4624 COG1145

## References
* Poehlein A et al. An ancient pathway combining carbon dioxide fixation with the generation and utilization of a sodium ion gradient for ATP synthesis. PLoS One 7:e33439 (2012) doi:10.1371/journal.pone.0033439
* Schuchmann K and Muller V. Direct and reversible hydrogenation of CO2 to formate by a bacterial carbon dioxide reductase. Science 342:1382-5 (2013) doi:10.1126/science.1244758
* Schwarz FM et al. Hydrogenation of CO(2) at ambient pressure catalyzed by a highly active thermostable biocatalyst. Biotechnol Biofuels 11:237 (2018) doi:10.1186/s13068-018-1236-3
